Curated model of A. baumannii AYE (BioModels MODEL2406250010): Reactions with no subsystem (part 2 of 2)
Organism: Acinetobacter baumannii AYE
883 reactions.

438. R306
   ATP + GLN + UTP -> ADP + CTP + GLU + PI  (cell)

439. R308
   ATP + CDP <-> ADP + CTP  (cell)

440. R332
   CTP -> NH3 + UTP  (cell)

441. R050
   G1P + UTP <-> PPi + UDPG  (cell)

442. R041
   2 NAD + UDPG <-> 2 NADH + UDPGLUC  (cell)

443. R049
   UDPG <-> UDPGAL  (cell)

444. R053
   G6P + UDPG <-> TRE6P + UDP  (cell)

445. R052
   TRE6P -> G6P + GLC  (cell)

446. R002
   G6P <-> bDG6P  (cell)

447. R005
   G6P <-> G1P  (cell)

448. R001
   GLC <-> bDGLC  (cell)

449. R054
   TRE6P -> PI + TRE  (cell)

450. R305
   ATP + UDP <-> ADP + UTP  (cell)

451. R307
   ATP + NH3 + UTP -> ADP + CTP + PI  (cell)

452. R755
   2.045 ATP + 0.686 CTP + 0.92 GTP + 0.689 UTP -> 1.25 ADP + 1.25 PI + 3.091 PPi + RNA  (cell)

453. R334
   UTP -> PPi + UMP  (cell)

454. R338
   2 ATP + GLN + HCO3 -> 2 ADP + CAP + GLU + PI  (cell)

455. R340
   ATP + GLN + TRNAGLN -> AMP + GTRNA + PPi  (cell)

456. R716
   GTRNA + NADPH -> GSA + NADP  (cell)

457. R717
   GSA -> ALAV  (cell)

458. R718
   2 ALAV -> PBG  (cell)

459. R719
   4 PBG -> HMB + 4 NH3  (cell)

460. R720
   HMB -> UPRG  (cell)

461. R721
   2 SAM + UPRG -> PC2 + 2 SAH  (cell)

462. R722
   NAD + PC2 -> NADH + SHCL  (cell)

463. R723
   SHCL -> SHEME  (cell)

464. R724
   UPRG -> 4 CO2 + CPP  (cell)

465. R725
   CPP + 2 SAM -> 2 CO2 + 2 DA + 2 MET + PPHG  (cell)

466. R260
   DA <-> DIN + NH3  (cell)

467. R265
   dAMP <-> DA + PI  (cell)

468. R726
   CPP + O2 -> 2 CO2 + PPHG  (cell)

469. R341
   GLN -> GLU + NH3  (cell)

470. R469
   GLN + PRLP -> AICAR + DIMGP + GLU  (cell)

471. R470
   DIMGP -> IMACP  (cell)

472. R692
   CHOR + GLN -> ADCHOR + GLU  (cell)

473. R693
   ADCHOR -> PABA + PYR  (cell)

474. R694
   AHHMD + PABA -> DHPT + PPi  (cell)

475. R695
   AHHMP + PABA -> DHPT  (cell)

476. R824
   Hxt -> GLU  (cell)

477. R828
   Hxt -> GLY  (cell)

478. R830
   HIS + Hxt <->  (cell)

479. R832
   Hxt -> HIS  (cell)

480. R474
   HIS + SAM -> NMHIS + SAH  (cell)

481. R475
   ATP + HIS + TRNAHIS -> AMP + HISTRNAHIS + PPi  (cell)

482. R476
   HIS -> NH3 + UC  (cell)

483. R477
   UC -> a_4I5P  (cell)

484. R478
   a_4I5P -> NFGLU  (cell)

485. R479
   NFGLU -> FA + GLU  (cell)

486. R481
   2 H5P <-> O2 + 2 a_4I5P  (cell)

487. R482
   HIS <-> CO2 + HIEA  (cell)

488. R564
   HCNS <-> GABA + HIS  (cell)

489. R562
   NADP + a_4AB <-> GABA + NADPH  (cell)

490. R833
   Hxt + ILE <->  (cell)

491. R835
   Hxt -> ILE  (cell)

492. R427
   ATP + ILE + TRNAILE -> AMP + ILETRNAILE + PPi  (cell)

493. R836
   Hxt + LEU <->  (cell)

494. R838
   Hxt -> LEU  (cell)

495. R425
   ATP + LEU + TRNALEU -> AMP + LEUTRNA + PPi  (cell)

496. R839
   Hxt + LYS <->  (cell)

497. R840
   Hxt + LYS ->  (cell)

498. R842
   Hxt -> LYS  (cell)

499. R436
   ATP + LYS + TRNALYS -> AMP + LYSTRNA + PPi  (cell)

500. R442
   LYS + NADPH + O2 <-> NADP + NHLYS  (cell)

501. R845
   Hxt -> MET  (cell)

502. R846
   Hxt + PHE <->  (cell)

503. R848
   Hxt -> PHE  (cell)

504. R504
   PHE <-> PAA  (cell)

505. R510
   PAA <-> NH3 + PLA  (cell)

506. R506
   NAD + PACAL <-> NADH + PLA  (cell)

507. R511
   ATP + COA + PLA <-> AMP + PACOA + PPi  (cell)

508. R540
   ATP + PHE + TRNAPHE -> AMP + PHETRNAPHE + PPi  (cell)

509. R849
   Hxt + PRO <->  (cell)

510. R851
   Hxt -> PRO  (cell)

511. R450
   FAD + PRO -> FADH2 + P5C  (cell)

512. R447
   NAD + P5C -> GLU + NADH  (cell)

513. R448
   NADP + P5C -> GLU + NADPH  (cell)

514. R550
   GLUGSAL <-> P5C  (cell)

515. R551
   NADPH + P5C <-> NADP + PRO  (cell)

516. R451
   ATP + PRO + TRNAPRO -> AMP + PPi + PROTRNAPRO  (cell)

517. R464
   PRO <-> DPRO  (cell)

518. R552
   NAD + PRO <-> NADH + P5C  (cell)

519. R853
   Hxt + SER <->  (cell)

520. R855
   Hxt -> SER  (cell)

521. R366
   ATP + SER + TRNASER -> AMP + PPi + SERTRNASER  (cell)

522. R395
   SER -> a_2AA  (cell)

523. R536
   indol + SER -> TRP  (cell)

524. R858
   Hxt -> THR  (cell)

525. R861
   Hxt -> TRP  (cell)

526. R862
   Hxt + TYR <->  (cell)

527. R864
   Hxt -> TYR  (cell)

528. R543
   ATP + TRNATYR + TYR -> AMP + PPi + TRYTRNATYR  (cell)

529. R865
   Hxt + VAL <->  (cell)

530. R867
   Hxt -> VAL  (cell)

531. R426
   ATP + TRNAVAL + VAL -> AMP + PPi + VALTRNAVAL  (cell)

532. R868
   Hxt -> DSER  (cell)

533. R875
   Hxt -> Choline  (cell)

534. R876
   Hxt -> ADN  (cell)

535. R259
   ADN -> INS + NH3  (cell)

536. R586
   SASHCYS <-> ADN + SHCYS  (cell)

537. R580
   SHCYS -> SMET  (cell)

538. R581
   ATP + SMET + TRNAMET -> AMP + PPi + SMETTRNAMET  (cell)

539. R582
   ATP + SMET -> PI + PPi + SeASMET  (cell)

540. R877
   Hxt -> CYTD  (cell)

541. R878
   Hxt -> DA  (cell)

542. R879
   Hxt -> DC  (cell)

543. R330
   DC -> DU + NH3  (cell)

544. R319
   DU + PI -> DR1P + URA  (cell)

545. R317
   R5P + URA <-> PURI5P  (cell)

546. R880
   Hxt -> DG  (cell)

547. R881
   Hxt -> DT  (cell)

548. R882
   Hxt -> DU  (cell)

549. R883
   Hxt -> GSN  (cell)

550. R884
   Hxt -> URI  (cell)

551. R502
   O2 + PHPYR -> CO2 + a_2HPA  (cell)

552. R505
   a_2HPA <-> DHPA  (cell)

553. R485
   O2 + a_4HPP -> CO2 + HOMOGEN  (cell)

554. R498
   HOMOGEN + NADPH + O2 <-> CO2 + GENAL + NADP  (cell)

555. R472
   HISOLP -> HISOL + PI  (cell)

556. R473
   HISOL + 2 NAD -> HIS + 2 NADH  (cell)

557. R459
   N2SUCCGLU5SA + NAD -> N2SUCCGLU + NADH  (cell)

558. R461
   N2SUCCGLU -> GLU + SUCC  (cell)

559. R433
   SDAPIM -> DAPIM + SUCC  (cell)

560. R434
   DAPIM <-> MDAPIM  (cell)

561. R435
   MDAPIM -> CO2 + LYS  (cell)

562. R360
   a_3PSER -> PI + SER  (cell)

563. R113
   FAD + PPACOA <-> FADH2 + PPCOA  (cell)

564. R103
   a_3HPCOA <-> PPCOA  (cell)

565. R115
   ATP + HCO3 + PPACOA <-> ADP + MMALCOA + PI  (cell)

566. R706
   GAR + METHF -> FGAR + THF  (cell)

567. R708
   METTHF + NADP <-> METHF + NADPH  (cell)

568. R707
   METHF -> FTHF  (cell)

569. R709
   METHF <-> FTHF  (cell)

570. R710
   METTHF + NADPH -> MTHF + NADP  (cell)

571. R711
   FADH2 + METTHF <-> FAD + MTHF  (cell)

572. R623
   AIR -> AHM  (cell)

573. R624
   AHM + ATP -> ADP + AHMP  (cell)

574. R625
   AHMP + ATP -> ADP + AHMPP  (cell)

575. R626
   AHMPP + THZP -> PPi + THMP  (cell)

576. R630
   THIAMIN <-> AHM + THZ  (cell)

577. R629
   ATP + THZ <-> ADP + MPET  (cell)

578. R122
   NAD + SUCCSA -> NADH + SUCC  (cell)

579. R123
   NADP + SUCCSA -> NADPH + SUCC  (cell)

580. R043
   F1P -> DHAP + T3  (cell)

581. R048
   FUCP <-> DHAP + LACAL  (cell)

582. R220
   DHAP + NADH -> GL3P + NAD  (cell)

583. R222
   DHAP + UQH2 <-> GL3P + UQ  (cell)

584. R225
   ACOA + GL3P -> COA + a_2AGL3P  (cell)

585. R226
   0.015 C100ACP + 0.048 C120ACP + 0.041 C120OH + 0.003 C140ACP + 0.003 C150ACP + 0.281 C160ACP + 0.192 C161ACP + 0.017 C170ACP + 0.016 C171ACP + 0.008 C180ACP + 0.375 C181ACP + GL3P -> 0.958 ACP + AGL3P  (cell)

586. R237
   CDPDG + GL3P <-> CMP + PGP  (cell)

587. R238
   PGP -> PG + PI  (cell)

588. R239
   CDPDG + PG -> CL + CMP  (cell)

589. R756
   0.168 CL + 0.548 PE + 0.302 PG + 0.12 a_2AG3PE -> PHOSPHOLIPID  (cell)

590. R242
   PG <-> DGR + GL3P  (cell)

591. R216
   DGR -> AGL + 0.015 C100 + 0.048 C120 + 0.041 C120OH + 0.003 C140 + 0.003 C150 + 0.281 C160 + 0.192 C161 + 0.017 C170 + 0.016 C171 + 0.008 C180 + 0.375 C181  (cell)

592. R757
   0.058 C100ACP + 0.185 C120ACP + 0.157 C120OH + 0.013 C140ACP + 0.012 C150ACP + 1.082 C160ACP + 0.74 C161ACP + 0.067 C170ACP + 0.06 C171ACP + 0.032 C180ACP + 1.443 C181ACP -> 3.692 ACP + Lipid  (cell)

593. R185
   ATP + C140 + 7 COA + 6 FAD + 6 NAD -> 7 ACCOA + AMP + 6 FADH2 + 6 NADH + PPi  (cell)

594. R186
   ATP + C150 + 7 COA + 6 FAD + 6 NAD -> 6 ACCOA + AMP + 6 FADH2 + 6 NADH + PPACOA + PPi  (cell)

595. R187
   ATP + C160 + 8 COA + 7 FAD + 7 NAD -> 8 ACCOA + AMP + 7 FADH2 + 7 NADH + PPi  (cell)

596. R188
   ATP + C161 + 8 COA + 7 FAD + 7 NAD -> 8 ACCOA + AMP + 7 FADH2 + 7 NADH + PPi  (cell)

597. R189
   ATP + C170 + 8 COA + 7 FAD + 7 NAD -> 7 ACCOA + AMP + 7 FADH2 + 7 NADH + PPACOA + PPi  (cell)

598. R190
   ATP + C171 + 8 COA + 7 FAD + 7 NAD -> 7 ACCOA + AMP + 7 FADH2 + 7 NADH + PPACOA + PPi  (cell)

599. R191
   ATP + C180 + 9 COA + 8 FAD + 8 NAD -> 9 ACCOA + AMP + 8 FADH2 + 8 NADH + PPi  (cell)

600. R192
   ATP + C181 + 9 COA + 8 FAD + 8 NAD -> 9 ACCOA + AMP + 8 FADH2 + 8 NADH + PPi  (cell)

601. R228
   ATP + DGR -> ADP + PA  (cell)

602. R240
   PC <-> CHOLINEP + DGR  (cell)

603. R241
   PE <-> DGR + ETHAP  (cell)

604. R135
   NADH + UQ -> NAD + UQH2  (cell)

605. R138
   FADH2 + UQ -> FAD + UQH2  (cell)

606. R221
   DHAP + NADPH -> GL3P + NADP  (cell)

607. R214
   DGLYCERATE + NADH <-> NAD + T3  (cell)

608. R532
   AN + PRPP -> NPRAN + PPi  (cell)

609. R533
   NPRAN -> CPAD5P  (cell)

610. R534
   CPAD5P -> CO2 + IGP  (cell)

611. R531
   CHOR + NH3 -> AN + PYR  (cell)

612. R538
   CHOR <-> PHEN  (cell)

613. R539
   PHEN -> CO2 + PHPYR  (cell)

614. R541
   NAD + PHEN -> CO2 + NADH + a_4HPP  (cell)

615. R737
   CHOR <-> ICHOR  (cell)

616. R546
   PQQ + SME <-> DHSK + PQQH2  (cell)

617. R547
   DHSK <-> a_34DHB  (cell)

618. R545
   PQQ + QNT <-> DQT + PQQH2  (cell)

619. R642
   E4P + NAD <-> ER4P + NADH  (cell)

620. R643
   ER4P + NAD <-> NADH + OHB  (cell)

621. R234
   PS -> CO2 + PE  (cell)

622. R235
   PE -> 0.015 C100 + 0.048 C120 + 0.041 C120OH + 0.003 C140 + 0.003 C150 + 0.281 C160 + 0.192 C161 + 0.017 C170 + 0.016 C171 + 0.008 C180 + 0.375 C181 + a_2AG3PE  (cell)

623. R257
   IMP + NAD -> NADH + XMP  (cell)

624. R263
   XMP -> PI + XTSINE  (cell)

625. R261
   IMP -> INS + PI  (cell)

626. R199
   NAD + RRBRDX <-> NADH + ORBRDX  (cell)

627. R200
   NADP + RRBRDX <-> NADPH + ORBRDX  (cell)

628. R170
   5 MALACP + 10 NADPH + PPAACP -> 5 ACP + C130ACP + 5 CO2 + 10 NADP  (cell)

629. R172
   6 MALACP + 12 NADPH + PPAACP -> 6 ACP + C150ACP + 6 CO2 + 12 NADP  (cell)

630. R173
   6 MALACP + 11 NADPH + PPAACP -> 6 ACP + C151ACP + 6 CO2 + 11 NADP  (cell)

631. R176
   7 MALACP + 14 NADPH + PPAACP -> 7 ACP + C170ACP + 7 CO2 + 14 NADP  (cell)

632. R177
   7 MALACP + 13 NADPH + PPAACP -> 7 ACP + C171ACP + 7 CO2 + 13 NADP  (cell)

633. R180
   8 MALACP + 16 NADPH + PPAACP -> 8 ACP + C190ACP + 8 CO2 + 16 NADP  (cell)

634. R181
   8 MALACP + 15 NADPH + PPAACP -> 8 ACP + C191ACP + 8 CO2 + 15 NADP  (cell)

635. R169
   ACACP + 5 MALACP + 10 NADPH -> 5 ACP + C120ACP + 5 CO2 + 10 NADP  (cell)

636. R171
   ACACP + 6 MALACP + 12 NADPH -> 6 ACP + C140ACP + 6 CO2 + 12 NADP  (cell)

637. R599
   C140ACP + UDPNAG -> ACP + UDPG2AA  (cell)

638. R600
   UDPG2AA -> AC + UDPG2A  (cell)

639. R601
   C140ACP + UDPG2A -> ACP + UDPG23A  (cell)

640. R602
   UDPG23A -> LIPX + UMP  (cell)

641. R603
   LIPX + UDPG23A -> DISAC1P + UDP  (cell)

642. R604
   ATP + DISAC1P -> ADP + LIPIV  (cell)

643. R607
   C140ACP + LK2LIPIV -> ACP + K2LIPA  (cell)

644. R174
   ACACP + 7 MALACP + 14 NADPH -> 7 ACP + C160ACP + 7 CO2 + 14 NADP  (cell)

645. R175
   ACACP + 7 MALACP + 13 NADPH -> 7 ACP + C161ACP + 7 CO2 + 13 NADP  (cell)

646. R178
   ACACP + 8 MALACP + 16 NADPH -> 8 ACP + C180ACP + 8 CO2 + 16 NADP  (cell)

647. R179
   ACACP + 8 MALACP + 15 NADPH -> 8 ACP + C181ACP + 8 CO2 + 15 NADP  (cell)

648. R182
   ACACP + 9 MALACP + 18 NADPH -> 9 ACP + C200ACP + 9 CO2 + 18 NADP  (cell)

649. R441
   DLIPO + GLUTCOA <-> COA + SGDHL  (cell)

650. R440
   LIPO + a_2OAD -> CO2 + SGDHL  (cell)

651. R093
   ICIT -> GLX + SUCC  (cell)

652. R213
   ADP + a_3PG <-> ATP + DGLYCERATE  (cell)

653. R097
   DGLYCERATE + NAD <-> HOPP + NADH  (cell)

654. R098
   DGLYCERATE + NADP <-> HOPP + NADPH  (cell)

655. R102
   HPYR <-> HOPP  (cell)

656. R358
   NAD + a_3PG -> NADH + PHP  (cell)

657. R031
   RL5P <-> R5P  (cell)

658. R040
   R1P <-> R5P  (cell)

659. R244
   ATP + R5P <-> AMP + PRPP  (cell)

660. R270
   HYXN + PRPP -> IMP + PPi  (cell)

661. R271
   PRPP + XAN -> PPi + XMP  (cell)

662. R272
   AMP + PPi <-> AD + PRPP  (cell)

663. R380
   SAH <-> AD + SRLH  (cell)

664. R563
   a_5MTA <-> AD + a_5MDR  (cell)

665. R465
   ATP + PRPP -> PPi + PRBATP  (cell)

666. R466
   PRBATP -> PPi + PRBAMP  (cell)

667. R467
   PRBAMP -> PRFP  (cell)

668. R468
   PRFP -> PRLP  (cell)

669. R045
   MAN6P <-> MAN1P  (cell)

670. R046
   GTP + MAN1P <-> GDPMAN + PPi  (cell)

671. R047
   NADP + S6P <-> NADPH + SB1P  (cell)

672. R051
   DGLUCL + NAD <-> DGLUCA + NADH  (cell)

673. R065
   CHITB -> 2 NAGA  (cell)

674. R096
   a_2PPG -> GLYCOLATE + PI  (cell)

675. R099
   MTTA + NAD <-> NADH + a_2H3OSUCC  (cell)

676. R100
   NAD + TTA <-> NADH + a_2H3OSUCC  (cell)

677. R104
   ATP + PROPANOATE <-> PPA + PPi  (cell)

678. R109
   NAD + a_2P1A -> NADH + PPN  (cell)

679. R119
   a_3HBCOA <-> R3HBCOA  (cell)

680. R120
   a_3HBCOA <-> CCOA  (cell)

681. R444
   GLUTCOA <-> CCOA + CO2  (cell)

682. R121
   NAD + a_1BOH <-> Butanal + NADH  (cell)

683. R125
   a_3H3MGCOA -> AAC + ACCOA  (cell)

684. R114
   AAC -> ACTN + CO2  (cell)

685. R128
   NAD + a_3HBUT <-> AAC + NADH  (cell)

686. R126
   NAD + a_3B1A -> NADH + a_3BUT  (cell)

687. R129
   NAD + a_23BOH <-> ACT + NADH  (cell)

688. R130
   DAC + NADH -> ACT + NAD  (cell)

689. R131
   DAC + NADPH -> ACT + NADP  (cell)

690. R132
   NAD + RMAL -> CO2 + NADH + PYR  (cell)

691. R140
   PPi -> 2 PI  (cell)

692. R143
   CO2 -> HCO3  (cell)

693. R403
   ATP + HCO3 + a_3MCCOA -> ADP + PI + a_3MGCOA  (cell)

694. R161
   3 NADP + SELT -> 3 NADPH + SELD  (cell)

695. R202
   C121COA <-> C122COA  (cell)

696. R206
   a_2PCDPMDE -> CMP + MDECPP  (cell)

697. R207
   MDECPP + NADH -> HMB4PP + NAD  (cell)

698. R208
   HMB4PP + NADH -> IPP + NAD  (cell)

699. R209
   DMPP + IPP -> GPP + PPi  (cell)

700. R210
   GPP + IPP -> FPP + PPi  (cell)

701. R211
   GGPP + IPP -> PPi + PPPP  (cell)

702. R212
   HEPPP + IPP -> OPP + PPi  (cell)

703. R215
   ATP + GL -> ADP + GL3P  (cell)

704. R217
   TGL -> 0.015 C100 + 0.048 C120 + 0.041 C120OH + 0.003 C140 + 0.003 C150 + 0.281 C160 + 0.192 C161 + 0.017 C170 + 0.016 C171 + 0.008 C180 + 0.375 C181 + DGR  (cell)

705. R219
   COA + TGL -> 0.015 C100 + 0.048 C120 + 0.041 C120OH + 0.003 C140 + 0.003 C150 + 0.281 C160 + 0.192 C161 + 0.017 C170 + 0.016 C171 + 0.008 C180 + 0.375 C181 + DGR  (cell)

706. R229
   PC -> 0.015 C100 + 0.048 C120 + 0.041 C120OH + 0.003 C140 + 0.003 C150 + 0.281 C160 + 0.192 C161 + 0.017 C170 + 0.016 C171 + 0.008 C180 + 0.375 C181 + a_2AG3PC  (cell)

707. R230
   G3PC -> Choline + GL3P  (cell)

708. R236
   G3PE -> ETHA + GL3P  (cell)

709. R262
   AMP -> ADN + PI  (cell)

710. R269
   ATP + DIDP <-> ADP + dITP  (cell)

711. R293
   dITP -> dIMP + PPi  (cell)

712. R274
   ATP + GTP -> AMP + pppGpp  (cell)

713. R291
   pppGpp -> PI + ppGpp  (cell)

714. R275
   ppGpp <-> GDP + PPi  (cell)

715. R276
   AMP + ATP <-> 2 ADP  (cell)

716. R280
   ATP + GDP <-> ADP + GTP  (cell)

717. R283
   ARIB -> AMP + R5P  (cell)

718. R285
   AppppA -> 2 ADP  (cell)

719. R286
   HYXN + NAD <-> NADH + XAN  (cell)

720. R287
   NAD + XAN <-> NADH + URT  (cell)

721. R290
   GN <-> NH3 + XAN  (cell)

722. R289
   ALLNT <-> UDGLYCOLATE + Urea  (cell)

723. R463
   CRTN <-> SCSN + Urea  (cell)

724. R566
   Urea <-> CO2 + 2 NH3  (cell)

725. R292
   ATP <-> ADP + PI  (cell)

726. R294
   GTP -> GMP + PPi  (cell)

727. R296
   XTP -> PPi + XMP  (cell)

728. R298
   CO2 + a_5AI <-> a_5A4ICA  (cell)

729. R313
   ATP + CMP <-> ADP + CDP  (cell)

730. R325
   CMP -> CYTD + PI  (cell)

731. R326
   dCMP -> DC + PI  (cell)

732. R348
   CNS -> HIS + bALA  (cell)

733. R362
   DHLIPOYLPROTEIN + NAD -> LIPOYLPROTEIN + NADH  (cell)

734. R369
   BAL + FAD -> BETAINE + FADH2  (cell)

735. R370
   BAL + NAD -> BETAINE + NADH  (cell)

736. R372
   AACTN + O2 <-> H2O2 + MTG + NH3  (cell)

737. R371
   MTG + NADPH -> HAC + NADP  (cell)

738. R374
   LLCT -> HCYS + NH3 + PYR  (cell)

739. R387
   CYST -> NH3 + PYR + TCYS  (cell)

740. R398
   HIBUT + NAD -> NADH + a_3OPP  (cell)

741. R134
   COA + NAD + a_3OPP -> ACCOA + CO2 + NADH  (cell)

742. R399
   FAD + a_3MBCOA <-> FADH2 + a_3MCCOA  (cell)

743. R400
   a_3HIVCOA <-> a_3MCCOA  (cell)

744. R402
   a_3H2MBCOA -> a_2MB2ECOA  (cell)

745. R409
   FAD + a_2MBCOA <-> FADH2 + a_2MB2ECOA  (cell)

746. R404
   HIBUT + NAD <-> MMSA + NADH  (cell)

747. R112
   COA + MMSA + NAD -> CO2 + NADH + PPACOA  (cell)

748. R406
   MMSA + NAD -> MM + NADH  (cell)

749. R405
   NAD + a_3H2MBCOA <-> NADH + a_2MAACCOA  (cell)

750. R407
   COA + a_2MAACCOA -> ACCOA + PPACOA  (cell)

751. R408
   FAD + a_2MPPACOA <-> FADH2 + a_2MP2ECOA  (cell)

752. R401
   a_2MP2ECOA -> a_3HIBCOA  (cell)

753. R443
   NAD + a_4TMABT <-> NADH + a_4TMABTO  (cell)

754. R452
   L1P3H5C + NADH -> NAD + a_4HPRO  (cell)

755. R453
   L1P3H5C + NADPH -> NADP + a_4HPRO  (cell)

756. R454
   L1P3H5C + NAD -> E4HGLU + NADH  (cell)

757. R456
   E4HGLU + NAD <-> NADH + a_4HGLUSA  (cell)

758. R455
   L1P3H5C + NADP -> E4HGLU + NADPH  (cell)

759. R480
   I4AA + NAD -> I4AC + NADH  (cell)

760. R483
   a_5CM2HM -> a_5C2O3E  (cell)

761. R486
   a_4MAAC -> a_4FAAC  (cell)

762. R487
   NAD + a_34DHPEG <-> NADH + a_34DHMA  (cell)

763. R488
   NADH + O2 + TRM <-> DPM + NAD  (cell)

764. R493
   DPM + O2 <-> DHPACAL + H2O2 + NH3  (cell)

765. R489
   NADPH + O2 + a_4HPACALO <-> NADP + a_4HMN  (cell)

766. R490
   NADH + O2 + a_3HPA <-> NAD + a_34DHPA  (cell)

767. R491
   NADH + O2 + a_4HPA <-> NAD + a_34DHPA  (cell)

768. R492
   O2 + TRM <-> H2O2 + NH3 + a_4HPACAL  (cell)

769. R494
   MTRM + SAM <-> HDN + SAH  (cell)

770. R500
   DPCHR <-> CO2 + DHI  (cell)

771. R499
   CO2 + DHI <-> CDHDHI  (cell)

772. R503
   DPHE + FAD -> FADH2 + NH3 + PHPYR  (cell)

773. R507
   O2 + PEA <-> H2O2 + NH3 + PACAL  (cell)

774. R513
   NAD + a_5HIAA -> NADH + a_5HIAC  (cell)

775. R516
   COA + NAD + a_2OAD -> CO2 + GLUTCOA + NADH  (cell)

776. R518
   I3AAM <-> I3AC + NH3  (cell)

777. R522
   IPYR <-> CO2 + I3AA  (cell)

778. R514
   I3AA + NAD -> I3AC + NADH  (cell)

779. R544
   AG -> CO2 + PHE  (cell)

780. R561
   N4AAB + NAD <-> NADH + a_4AABUT  (cell)

781. R565
   a_4GBTA <-> NH3 + a_4GBTR  (cell)

782. R567
   U1C <-> 2 CO2 + 2 NH3  (cell)

783. R568
   NAD + bAPA -> NADH + bALA  (cell)

784. R569
   O2 + a_13DAP <-> H2O2 + NH3 + a_3AP  (cell)

785. R577
   CMPAEP + NAS <-> CMP + NASAEP  (cell)

786. R579
   SLLCT -> NH3 + PYR + SHCYS  (cell)

787. R584
   ATP + SELNT <-> ASELNT + PPi  (cell)

788. R585
   MSCYS + a_5GLUPEPT -> GGLUMSCYS + PEPTIDE  (cell)

789. R590
   DGLN -> DGLU + NH3  (cell)

790. R608
   RL5P <-> A5P  (cell)

791. R632
   GTP -> D6RP5P + Formate + PPi  (cell)

792. R633
   D6RP5P -> A6RP5P + NH3  (cell)

793. R634
   A6RP5P + NADPH -> A6RP5P2 + NADP  (cell)

794. R635
   A6RP5P2 -> A6RP + PI  (cell)

795. R637
   A6RP + DB4P -> D8RL + PI  (cell)

796. R638
   2 D8RL -> A6RP + RIBFLAV  (cell)

797. R639
   ATP + RIBFLAV -> ADP + FMN  (cell)

798. R640
   ATP + FMN -> FAD + PPi  (cell)

799. R636
   RL5P -> DB4P + Formate  (cell)

800. R650
   O2 + PDLA5P -> H2O2 + NH3 + PL5P  (cell)

801. R663
   NAM -> NAC + NH3  (cell)

802. R664
   NADH + NADP -> NAD + NADPH  (cell)

803. R665
   ATP + NAD -> ADP + NADP  (cell)

804. R666
   NAD + NADPH <-> NADH + NADP  (cell)

805. R669
   NAD <-> AMP + NAMN  (cell)

806. R658
   NAMN -> NAMD + PI  (cell)

807. R660
   ATP + NAMN <-> NAD + PPi  (cell)

808. R676
   ATP + N_P_CYS -> ADP + a_4PPNCYS  (cell)

809. R677
   ATP + PTT -> ADP + a_4PPNTE  (cell)

810. R688
   GTP -> AHTD + Formate  (cell)

811. R689
   AHTD -> DHP + PI + PPi  (cell)

812. R690
   DHP -> AHHMP + GLAL  (cell)

813. R691
   AHHMP + ATP -> AHHMD + AMP  (cell)

814. R095
   GLAL + NAD -> GLYCOLATE + NADH  (cell)

815. R705
   AHTD <-> DHP + 3 PI  (cell)

816. R704
   AHTD -> PPPI + PYTHP  (cell)

817. R727
   PPIX -> PTH  (cell)

818. R736
   PTH <-> HEMEO  (cell)

819. R728
   ATP + C_I_DA -> ACDA + PI + PPi  (cell)

820. R735
   UPRGI <-> 4 CO2 + CPPI  (cell)

821. R740
   NADPH + O2 + a_2OPP -> NADP + a_2OP6HP  (cell)

822. R741
   SAM + a_2OP6HP -> SAH + a_2OP6MP  (cell)

823. R742
   NADPH + O2 + a_2OP6MP -> NADP + a_2OP6M14BQ  (cell)

824. R743
   SAM + a_2OP6M14BQ -> SAH + a_2OP3M6M14BQ  (cell)

825. R744
   SAM + a_2OP3M5H6M14BQ -> SAH + UQ  (cell)

826. R751
   SAM + a_2P14NQ -> PQ + SAH  (cell)

827. R752
   NADPH + O2 + a_2HP3M6M14B <-> NADP + a_2HP3M5H6M14B  (cell)

828. R762
   ATP -> ADP + PI  (cell)

829. R763
   ATP <-> ADP + IMAL + PI  (cell)

830. R765
   ATP -> ADP + GLC + PI  (cell)

831. R767
   ATP -> ADP + MLT + PI  (cell)

832. R768
   ATP -> ADP + MNT + PI  (cell)

833. R769
   ATP -> ADP + NAGA + PI  (cell)

834. R770
   ATP -> ADP + PI + SUC  (cell)

835. R771
   ATP -> ADP + PI + TRE  (cell)

836. R772
   ATP -> ADP + PI + a_2PG  (cell)

837. R773
   ATP -> ADP + PI + a_3PG  (cell)

838. R776
   -> AKG + Na  (cell)

839. R780
   -> FUM + Na  (cell)

840. R782
   -> ICIT + Na  (cell)

841. R784
   -> MAL + Na  (cell)

842. R788
   -> Na + SUCC  (cell)

843. R795
   ATP -> ADP + NO3 + PI  (cell)

844. R798
   ATP -> ADP + 2 PI  (cell)

845. R800
   ATP -> ADP + PI + SLF  (cell)

846. R802
   ATP -> ADP + ALA + PI  (cell)

847. R804
   -> ALA + Na  (cell)

848. R806
   ATP -> ADP + ARG + PI  (cell)

849. R809
   ATP -> ADP + ASN + PI  (cell)

850. R812
   ATP -> ADP + ASP + PI  (cell)

851. R815
   ATP -> ADP + CYS + PI  (cell)

852. R820
   ATP -> ADP + GLN + PI  (cell)

853. R823
   ATP -> ADP + GLU + PI  (cell)

854. R825
   -> GLU + Na  (cell)

855. R827
   ATP -> ADP + GLY + PI  (cell)

856. R829
   -> GLY + Na  (cell)

857. R831
   ATP -> ADP + HIS + PI  (cell)

858. R834
   ATP -> ADP + ILE + PI  (cell)

859. R837
   ATP -> ADP + LEU + PI  (cell)

860. R841
   ATP -> ADP + LYS + PI  (cell)

861. R844
   ATP -> ADP + MET + PI  (cell)

862. R847
   ATP -> ADP + PHE + PI  (cell)

863. R850
   ATP -> ADP + PI + PRO  (cell)

864. R852
   -> Na + PRO  (cell)

865. R854
   ATP -> ADP + PI + SER  (cell)

866. R857
   ATP -> ADP + PI + THR  (cell)

867. R860
   ATP -> ADP + PI + TRP  (cell)

868. R863
   ATP -> ADP + PI + TYR  (cell)

869. R866
   ATP -> ADP + PI + VAL  (cell)

870. R871
   ATP -> ADP + ORN + PI  (cell)

871. R872
   ATP -> ADP + PI + PTRC  (cell)

872. R873
   ATP -> ADP + PI + SPRMD  (cell)

873. R874
   ATP -> ADP + PI + Urea  (cell)

874. R888
   ATP -> ADP + PI + TR  (cell)

875. R574
   TR + a_5GLUPEPT -> GLUTR + PEPTIDE  (cell)

876. R329
   CT -> NH3 + URA  (cell)

877. R381
   CT + SAM <-> SAH + a_5MC  (cell)

878. R885
   Hxt -> CT  (cell)

879. R886
   Hxt -> XAN  (cell)

880. R887
   Hxt -> URA  (cell)

881. R889
   Hxt -> ETHA  (cell)

882. R890
   Hxt -> BETAINE  (cell)

883. R891
   Hxt -> BZ  (cell)